flavodoxin---NADP+ reductase
EC 1.19.1.1
Class: Oxidoreductases > Acting on reduced flavodoxin as donor > With NAD+ or NADP+ as acceptor
Systematic name: flavodoxin:NADP+ oxidoreductase
Also called: FPR

Reaction:
- reduced flavodoxin + NADP+ = oxidized flavodoxin + NADPH + H+

Reactions in KEGG:
- Reduced flavodoxin + NADP+ <=> Oxidized flavodoxin + NADPH + H+ (R11485)

Substrates:
- reduced flavodoxin; NADP+

Products:
- oxidized flavodoxin; NADPH; H+

Comment:
- A flavoprotein (FAD). This activity occurs in some prokaryotes and algae that possess flavodoxin, and provides low-potential electrons for a variety of reactions such as nitrogen fixation, sulfur assimilation and amino acid biosynthesis. In photosynthetic organisms it is involved in the photosynthetic electron transport chain. The enzyme also catalyses EC 1.18.1.2, ferredoxin---NADP+ reductase.

Orthologs:
- ferredoxin/flavodoxin---NADP+ reductase (fnr, K21567)
- ferredoxin/flavodoxin---NADP+ reductase (fpr, K00528): E. coli fpr

History:
- EC 1.19.1.1 created 2016

References:
- McIver L et al. Characterisation of flavodoxin NADP+ oxidoreductase and flavodoxin; key components of electron transfer in Escherichia coli. Eur J Biochem 257:577-85 (1998) PMID:9839946
- Leadbeater C et al. Probing the NADPH-binding site of Escherichia coli flavodoxin oxidoreductase. Biochem J 352 Pt 2:257-66 (2000) PMID:11085917
- Wan JT and Jarrett JT. Electron acceptor specificity of ferredoxin (flavodoxin):NADP+ oxidoreductase from Escherichia coli. Arch Biochem Biophys 406:116-26 (2002) PMID:12234497
- Bortolotti A et al. Coenzyme binding and hydride transfer in Rhodobacter capsulatus ferredoxin/flavodoxin NADP(H) oxidoreductase. Biochim Biophys Acta 1794:199-210 (2009) PMID:18973834
- Bortolotti A et al. The C-terminal extension of bacterial flavodoxin-reductases: involvement in the hydride transfer mechanism from the coenzyme. Biochim Biophys Acta 1837:33-43 (2014) PMID:24016470
- Skramo S et al. Cloning, expression, purification, crystallization and preliminary X-ray diffraction analysis of a ferredoxin/flavodoxin-NADP(H) oxidoreductase (Bc0385) from Bacillus cereus. Acta Crystallogr F Struct Biol Commun 70:777-80 (2014) PMID:24915092
